Pathway figure: New Insights into TRP Ion Channels in Stem Cells
Paper: New Insights into TRP Ion Channels in Stem Cells. Jing Guo, et al. Int J Mol Sci. 2022 Jul;23(14):7766. PMC9318110, F2
Possible Homo sapiens genes, matched automatically to the figure's text: NFATC1, SMAD1, CA1, SP5, CTNNB1, TRPM7, TRPM2, JAK2, STAT3
Possible Mus musculus genes, matched automatically to the figure's text: Nfatc1, Smad1, Sp5, Ctnnb1, Trpm7, Trpm2, Jak2, Stat3

Caption: TRPMs function in stem cells and cancer stem cells via different signaling pathways. In MSCs, the Ca2+ influx via TRPM7 triggers the activation of the PLC signaling pathway, subsequently releases Ca2+ from ER, and induces nuclear translocation of NFATc1, promoting differentiation in human bone marrow MSCs. Moreover, activation of PLC leads to phosphorylation of PKC and its intracellular translocation, recruitment of CaM, and stimulation of CaMKII, which then phosphorylates SMAD1 and induces its translocation to the nucleus, thereby activating osteogenic genes Runx2, Osterix, and OCN to promote MSC differentiation and osteogenesis. Activation of TRPM2 by heat stress elevates intracellular calcium influx, which inhibits the phosphorylation of β-catenin and results in the augment of β-catenin on the SP5 promoter, promoting NPC proliferation. In GSCs, activation of TRPM7 activates the JAK2-STAT3 signaling pathway, which phosphorylates JAK2 and STAT3 and induces the translocation of JAK2 and STAT3 to the nucleus; STAT3 then activates ALDH1 via binding to its promoter and/or activates Notch signaling, enhancing GSC differentiation, renewal, and proliferation. Downregulation of miR-204 via methylation of the promoter of its host gene TRPM3 could activate the STAT3-NFAT pathway, promoting GSC invasion and stem cell-like phenotype.
